A KEGG ortholog group

[Functional classification]
  KEGG Orthology (KO) > Brite Hierarchies > Protein families: metabolism > Polyketide biosynthesis proteins
  Polyketide biosynthesis proteins > Nonribosomal peptide synthetase (NRPS) > Linear NRPS > Cyanopeptolin synthetase

Name of this ortholog: cyanopeptolin synthetase 3,4,5,6
KEGG ortholog K28590
Symbol: mcnC

[Cross-references]
  COG: COG1020 COG0236 COG2227

[References]
  Tooming-Klunderud A et al. Structural analysis of a non-ribosomal halogenated cyclic peptide and its putative operon from Microcystis: implications for evolution of cyanopeptolins. Microbiology (Reading) 153:1382-1393 (2007) PMID:17464052
